Pathway: tricarboxylic acid cycle
Organism: Acidobacterium capsulatum (strain ATCC 51196 / DSM 11244 / BCRC 80197 / JCM 7670 / NBRC 15755 / NCIMB 13165 / 161)

Class: Carbohydrate metabolism

Sub-pathway: succinate from succinyl-CoA (ligase route)
Step 1 of 1: Succinate--CoA ligase [ADP-forming] subunit beta, gene sucC (ACP_2612), UniProt C1F2F2, EC 6.2.1.5
  succinyl-CoA + ADP + phosphate => succinate + ATP + CoA [RHEA:17661]
  succinyl-CoA + GDP + phosphate => GTP + succinate + CoA [RHEA:22120]
  Cofactors: Mg(2+)
  Function: Succinyl-CoA synthetase functions in the citric acid cycle (TCA), coupling the hydrolysis of succinyl-CoA to the synthesis of either ATP or GTP and thus represents the only step of substrate-level phosphorylation in the TCA. The beta subunit provides nucleotide specificity of the enzyme and binds the substrate succinate, while the binding sites for coenzyme A and phosphate are found in the alpha subunit.
  Evidence for the pathway: by sequence model
